Organism: Lactobacillus reuteri JCM 1112
Source: RegPrecise 3
Regulator type: RNA regulatory element
Size: 2 genes in 2 operons
Method: comparative genomics reconstruction; positions are relative to the first gene's start codon

Regulated operons:
Operon tyrT
  Element: ACAATTATCGTTTCA... at -250 (score 61.1)
  tyrT (LAR_1714): Predicted tyrosine transporter, NhaC family
Operon tyrS
  Element: CAAAGATGAAGAAGT... at -238 (score 69.3)
  tyrS (LAR_0142): Tyrosyl-tRNA synthetase (EC 6.1.1.1) ## cluster 1

Regulon: T-box(Tyr) regulon
Biological process: Amino acid metabolism
Effector: Tyr-tRNA
Regulator family: RF00230
Regulog: T-box(Tyr) - Lactobacillaceae
